Imatinib Mesylate
Rattus norvegicus, Comparative Toxicogenomics Database, MeSH D000068877

Imatinib Mesylate results in increased expression of protein:
- Canx, Ddit3, Ero1a, Hspa5 (PMID 28315715)
- Casp1, Il1b, Nlrp3 (PMID 35190838)
- Sqstm1 (PMID 22641616)

Imatinib Mesylate results in decreased expression of mRNA:
- Acta2, Col1a1, Serpinh1 (PMID 24321339)
- Csf1r, Pdgfrb (PMID 19242505)
- Pdgfd (PMID 30910525)

Imatinib Mesylate results in increased expression of mRNA:
- Il1b, Il6, Tgfb1, Vim (PMID 30910525)
- Atf3, Ddit3 (PMID 22641616)

Imatinib Mesylate results in increased cleavage of protein:
- Casp3, Casp7, Casp9 (PMID 28315715)

Imatinib Mesylate results in increased activity of protein:
- Gpt (PMID 35190838)

Imatinib Mesylate results in decreased expression of protein:
- Pdgfra (PMID 22447953)

Imatinib Mesylate results in increased phosphorylation of protein:
- Rela (PMID 35190838)

Interactions in context:
- [Imatinib Mesylate co-treated with Perindopril] inhibits the reaction [Carbon Tetrachloride affects the expression of ACTA2 mRNA] (PMID 16596278)
- Imatinib Mesylate inhibits the reaction [Carbon Tetrachloride affects the expression of ACTA2 mRNA] (PMID 16596278)
- Imatinib Mesylate inhibits the reaction [Streptozocin results in increased expression of CASP3 protein] (PMID 32710900)
- SH3BP5 protein affects the reaction [Imatinib Mesylate results in increased cleavage of CASP3 protein] (PMID 28315715)
- SH3BP5 protein affects the reaction [Imatinib Mesylate results in increased cleavage of CASP7 protein] (PMID 28315715)
- SH3BP5 protein affects the reaction [Imatinib Mesylate results in increased cleavage of CASP9 protein] (PMID 28315715)
- Imatinib Mesylate inhibits the reaction [Streptozocin results in decreased activity of CAT protein] (PMID 32710900)
- [Imatinib Mesylate co-treated with Perindopril] inhibits the reaction [Carbon Tetrachloride affects the expression of COL1A2 mRNA] (PMID 16596278)
- Imatinib Mesylate inhibits the reaction [Carbon Tetrachloride affects the expression of COL1A2 mRNA] (PMID 16596278)
- SH3BP5 protein affects the reaction [Imatinib Mesylate results in increased expression of DDIT3 protein] (PMID 28315715)
- SH3BP5 protein affects the reaction [Imatinib Mesylate results in increased expression of ERO1A protein] (PMID 28315715)
- Imatinib Mesylate inhibits the reaction [1-Methyl-4-phenylpyridinium results in increased phosphorylation of and results in increased activity of GSK3B protein] (PMID 30165626)
- Imatinib Mesylate inhibits the reaction [Streptozocin results in decreased expression of INS1 protein] (PMID 32710900)
- Imatinib Mesylate inhibits the reaction [1-Methyl-4-phenylpyridinium results in decreased expression of LAMP1 protein] (PMID 30165626)
- Imatinib Mesylate inhibits the reaction [1-Methyl-4-phenylpyridinium results in decreased expression of MAP1LC3A protein] (PMID 30165626)
- Imatinib Mesylate inhibits the reaction [nitrofen results in increased expression of PDGFB protein] (PMID 22447953)
- Imatinib Mesylate inhibits the reaction [nitrofen results in increased expression of PDGFRB protein] (PMID 22447953)
- SH3BP5 protein results in increased susceptibility to Imatinib Mesylate (PMID 28315715)
- Imatinib Mesylate inhibits the reaction [1-Methyl-4-phenylpyridinium results in increased expression of SQSTM1 protein] (PMID 30165626)

Effects on cell and tissue processes:
- Imatinib Mesylate results in increased activation of cysteine-type endopeptidase activity involved in apoptotic process, in Hepatocytes, Cells, Cultured (PMID 29655783)
- Imatinib Mesylate results in increased alkaline phosphatase activity, in Serum (PMID 35190838)
- Imatinib Mesylate results in increased apoptotic process, in Neuroglia, Cell Line, Tumor (PMID 20198329)
- Imatinib Mesylate results in increased apoptotic process, in Myocytes, Cardiac, Cell Line (PMID 28315715)
- SH3BP5 protein affects the reaction [Imatinib Mesylate results in increased apoptotic process], in Myocytes, Cardiac, Cell Line (PMID 28315715)
- Imatinib Mesylate results in decreased ATP biosynthetic process, in Myocytes, Cardiac, Cell Line (PMID 28315715)
- Imatinib Mesylate results in decreased ATP biosynthetic process, in Hepatocytes, Cells, Cultured (PMID 29655783)
- SH3BP5 protein affects the reaction [Imatinib Mesylate results in decreased ATP biosynthetic process], in Myocytes, Cardiac, Cell Line (PMID 28315715)
- Imatinib Mesylate results in increased autophagy, in Neuroglia, Cell Line, Tumor (PMID 20198329)
- Imatinib Mesylate results in decreased cell cycle, in Neuroglia, Cell Line, Tumor (PMID 20198329)
- Imatinib Mesylate results in decreased cell population proliferation, in Heart, Fibroblasts, Cells, Cultured (PMID 30910525)
- Imatinib Mesylate results in decreased cellular respiration, in Myocytes, Cardiac, Cell Line (PMID 28315715)
- Imatinib Mesylate inhibits the reaction [[Streptozocin affects glucagon secretion] which results in increased secretion of Glucagon], in Serum (PMID 32710900)
- Imatinib Mesylate inhibits the reaction [[Streptozocin affects glutathione metabolic process] which results in decreased abundance of Glutathione], in Pancreas (PMID 32710900)
- Imatinib Mesylate inhibits the reaction [ginsenoside Re affects intestine smooth muscle contraction], in Jejunum (PMID 24658813)
- Imatinib Mesylate results in increased lactate dehydrogenase activity, in Serum (PMID 35190838)
- Imatinib Mesylate results in increased L-aspartate:2-oxoglutarate aminotransferase activity, in Serum (PMID 35190838)
- Imatinib Mesylate results in increased leukocyte migration involved in inflammatory response, in Liver (PMID 35190838)
- Imatinib Mesylate inhibits the reaction [[Streptozocin affects lipid catabolic process] which results in increased abundance of Malondialdehyde], in Pancreas (PMID 32710900)
- Imatinib Mesylate results in increased lipid catabolic process, in Myocytes, Cardiac, Cell Line (PMID 28315715)
- SH3BP5 protein affects the reaction [Imatinib Mesylate results in increased lipid catabolic process], in Myocytes, Cardiac, Cell Line (PMID 28315715)
- Imatinib Mesylate inhibits the reaction [Streptozocin results in increased macrophage migration], in Pancreas (PMID 32710900)
- Imatinib Mesylate inhibits the reaction [Streptozocin results in increased mononuclear cell migration], in Pancreas (PMID 32710900)
- Imatinib Mesylate inhibits the reaction [Streptozocin results in increased necrotic cell death], in Pancreas, Acinar Cells (PMID 32710900)
- Imatinib Mesylate inhibits the reaction [Streptozocin results in increased necrotic cell death], in Insulin-Secreting Cells (PMID 32710900)
- Imatinib Mesylate results in increased protein oxidation, in Myocytes, Cardiac, Cell Line (PMID 28315715)
- SH3BP5 protein affects the reaction [Imatinib Mesylate results in increased protein oxidation], in Myocytes, Cardiac, Cell Line (PMID 28315715)
- Imatinib Mesylate results in increased reactive oxygen species biosynthetic process, in Myocytes, Cardiac, Cell Line, Mitochondria (PMID 28315715)
- SH3BP5 protein affects the reaction [Imatinib Mesylate results in increased reactive oxygen species biosynthetic process], in Myocytes, Cardiac, Cell Line, Mitochondria (PMID 28315715)
- Imatinib Mesylate affects regulation of mitochondrial membrane potential, in Myocytes, Cardiac, Cell Line (PMID 28315715)
- SH3BP5 protein affects the reaction [Imatinib Mesylate affects regulation of mitochondrial membrane potential], in Myocytes, Cardiac, Cell Line (PMID 28315715)
- Imatinib Mesylate results in increased release of cytochrome c from mitochondria, in Myocytes, Cardiac, Cell Line (PMID 28315715)
- SH3BP5 protein affects the reaction [Imatinib Mesylate results in increased release of cytochrome c from mitochondria], in Myocytes, Cardiac, Cell Line (PMID 28315715)
